Thiamine nitrate, pyridoxine hydrochloride and hydroxocobalamin acetate
KEGG drug D04916
Also called: Tridocelan (TN)

## Properties
* Component: Thiamine nitrate, Pyridoxine hydrochloride, Hydroxocobalamin acetate

## Efficacy
* Supplement (B vitamin complex)

## Cross-references
* PubChem: 17398218
